# 3-methylorcinaldehyde synthase (gene ASPKS1, UniProt A5PHD6, HMDBP12626); also called MOS, Non-reducing polyketide synthase 1, Xenovulene A biosynthesis cluster protein aspks1

Organism: Sarocladium sp. 'schorii'
EC: 2.3.1.-
Specific function: Non-reducing polyketide synthase; part of the gene cluster that mediates the biosynthesis of xenovulene A, an unusual meroterpenoid that has potent inhibitory effects on the human gamma-aminobutyrate A (GABAA) benzodiazepine receptor (PubMed:17912413, PubMed:29773797, PubMed:20552126). The first step of xenovulene A biosynthesis is the biosynthesis of 3-methylorcinaldehyde performed by the non-reducing polyketide synthase aspks1 (PubMed:17912413, PubMed:29773797, PubMed:20552126). The salicylate hydroxylase asL1 then catalyzes the oxidative dearomatization of 3-methylorcinaldehyde to yield a dearomatized hydroxycyclohexadione (PubMed:29773797). The 2-oxoglutarate-dependent dioxygenase asL3 further catalyzes the oxidative ring expansion to provide the first tropolone metabolite (PubMed:29773797). The cytochrome P450 monooxygenase asR2 allows the synthesis of tropolone hemiacetal (PubMed:29773797). In parallel, a previously unrecognised class of terpene cyclase, asR6, produces alpha-humulene from farnesylpyrophosphate (FPP) (PubMed:29773797). The putative Diels-Alderase asR5 probably catalyzes the formation of the tropolone-humulene skeleton by linking humulene and the polyketide moiety (PubMed:29773797). Oxidative-ring contractions catalyzed by asL4 and asL6 then processively remove carbon atoms from the polyketide to yield xenovulene A (PubMed:29773797).
Domains: Acyl_transf_1 (PF00698), ketoacyl-synt (PF00109), Ketoacyl-synt_C (PF02801), PP-binding (PF00550), NAD_binding_4 (PF07993), PS-DH (PF14765), SAT (PF16073), HTH_51 (PF18558)

## Pathways
terpenoid biosynthesis

## Associated metabolites
Benzodiazepine; Hemiacetal; Tropolone

## Gene Ontology
Biological process: fatty acid biosynthetic process; methylation; terpenoid biosynthetic process
Molecular function: 3-oxoacyl-[acyl-carrier-protein] synthase activity; methyltransferase activity; phosphopantetheine binding

## References
PMID 17912413, PMID 29773797, PMID 9262310